Automatic matches of the figure's words to Homo sapiens gene names (unchecked): TLR4, MYD88, IRAK4, IRAK1, TRAF6, TRAF3, IRF3

Caption: Toll-like receptor (TLR) 4 signaling pathway. TLR4 signaling pathway can be regulated by MyD88-dependent and MyD88-independent pathways. Upon the activation of MyD88, IL-1 receptor-associated kinase (IRAK) and tumor necrosis factor-receptor-associated factor 6 (TRAF6) are recruited to lead to degradation of IKKβ and disinhibition of NF-κB, which results in pro-inflammatory cytokine production (e.g., TNF-α and IL-6). The MyD88 pathway signals also activate MAKP and extracellular signal-regulated kinase (ERK) through TRAF6, which results in AP-1 activation. The MyD88-independent pathway is TRIF dependent. Upon the activation of TRIF-related adaptor molecule (TRAM)/TRIF, TRAFs are recruited, which leads to interferon regulatory factor 3 (IRF3) activation and type I IFN production.
Paper: The Pathologic Role of Toll-Like Receptor 4 in Prostate Cancer. Tongwen Ou, et al. Front Immunol. 2018;9:1188. PMC5998742, F1
Pathway figure: Toll-like receptor (TLR) 4 signaling pathway
